# LONG QT SYNDROME 2/5, DIGENIC (disorder)
Organism: Homo sapiens
Source: DisGeNet, disease

Members (2):
- KCNE1, KCNH2